UDP-N-acetyl-alpha-D-glucosamine biosynthesis in Afipia carboxidovorans (strain ATCC 49405 / DSM 1227 / KCTC 32145 / OM5) (Oligotropha carboxidovorans)

Class: Nucleotide-sugar biosynthesis

Sub-pathway: N-acetyl-alpha-D-glucosamine 1-phosphate from alpha-D-glucosamine 6-phosphate (route II)
Step 2 of 2: Bifunctional protein GlmU, gene glmU (OCAR_6217), UniProt B6JFB2, EC 2.7.7.23, 2.3.1.157
  alpha-D-glucosamine 1-phosphate + acetyl-CoA = N-acetyl-alpha-D-glucosamine 1-phosphate + CoA + H(+) [RHEA:13725]
  N-acetyl-alpha-D-glucosamine 1-phosphate + UTP + H(+) = UDP-N-acetyl-alpha-D-glucosamine + diphosphate [RHEA:13509]
  Cofactors: Mg(2+)
  Location: Cytoplasm
  Function: Catalyzes the last two sequential reactions in the de novo biosynthetic pathway for UDP-N-acetylglucosamine (UDP-GlcNAc). The C-terminal domain catalyzes the transfer of acetyl group from acetyl coenzyme A to glucosamine-1-phosphate (GlcN-1-P) to produce N-acetylglucosamine-1-phosphate (GlcNAc-1-P), which is converted into UDP-GlcNAc by the transfer of uridine 5-monophosphate (from uridine 5-triphosphate), a reaction catalyzed by the N-terminal domain.
  Evidence for the pathway: by sequence model

Sub-pathway: UDP-N-acetyl-alpha-D-glucosamine from N-acetyl-alpha-D-glucosamine 1-phosphate
Step 1 of 1: Bifunctional protein GlmU, gene glmU (OCAR_6217), UniProt B6JFB2, EC 2.7.7.23, 2.3.1.157
  alpha-D-glucosamine 1-phosphate + acetyl-CoA = N-acetyl-alpha-D-glucosamine 1-phosphate + CoA + H(+) [RHEA:13725]
  N-acetyl-alpha-D-glucosamine 1-phosphate + UTP + H(+) = UDP-N-acetyl-alpha-D-glucosamine + diphosphate [RHEA:13509]
  Cofactors: Mg(2+)
  Location: Cytoplasm
  Evidence for the pathway: by sequence model
